Relations of Homo sapiens PALD1 in Comparative Toxicogenomics Database, through Pathway Commons
Pathway Commons computed the links between genes from records about chemicals. Many just mean that two genes share a chemical or a treatment in the cited papers.

PALD1 has its expression controlled by INS [PMID 28628672]; NOG [PMID 27188386].
PALD1 is affected by 17beta-estradiol [PMID 22574217, 31614463, 32145629]; 2,2',4,4'-Tetrabromodiphenyl ether [PMID 31675489]; 2,4,6-tribromophenol [PMID 31675489]; 2,4-dibromophenyl 2,4,6-tribromophenyl ether [PMID 31675489]; 3,3',5,5'-tetrabromobisphenol A [PMID 31675489]; 3-isobutyl-1-methyl-7H-xanthine [PMID 28628672]; 4-\{[(5,5,8,8-tetramethyl-5,6,7,8-tetrahydronaphthalen-2-yl)carbonyl]amino\}benzoic acid [PMID 16982809]; Aflatoxin B2 alpha [PMID 30157460]; FR900359 [PMID 37730182]; N(alpha)-methyl-L-tryptophan [PMID 31054353]; N-methyl-4-phenylpyridinium [PMID 24810058]; Rosiglitazone [PMID 16982809]; S-(1,2-dichlorovinyl)-L-cysteine [PMID 35811015]; acrylamide [PMID 32763439]; aflatoxin B1 [PMID 30157460]; atrazine [PMID 22378314]; benzo[a]pyrene [PMID 27901495, 30157460]; benzo[e]pyrene [PMID 30157460]; bis(2-ethylhexyl) phthalate [PMID 31163220]; bisphenol A [PMID 31675489]; bisphenol F [PMID 28628672]; cisplatin [PMID 27392435]; copper(II) oxide [PMID 22077320]; dexamethasone [PMID 28628672]; dorsomorphin [PMID 27188386].
PALD1 is affected by indometacin [PMID 28628672]; lipopolysaccharide [PMID 35811015]; methapyrilene [PMID 30157460]; phenylmercury acetate [PMID 26272509, 27188386]; silicon dioxide [PMID 25895662, 34973136]; thimerosal [PMID 27188386]; valproic acid [PMID 25979313].